Organism: Homo sapiens
Assembly: Heterohexamer

Components:
- VPS8 (Vacuolar protein sorting-associated protein 8 homolog, UniProt Q8N3P4), 1 copy
- TGFBRAP1 (Transforming growth factor-beta receptor-associated protein 1, UniProt Q8WUH2), 1 copy
- VPS33A (Vacuolar protein sorting-associated protein 33A, UniProt Q96AX1), 1 copy
- VPS16 (Vacuolar protein sorting-associated protein 16 homolog, UniProt Q9H269), 1 copy
- VPS11 (Vacuolar protein sorting-associated protein 11 homolog, UniProt Q9H270), 1 copy
- VPS18 (Vacuolar protein sorting-associated protein 18 homolog, UniProt Q9P253), 1 copy

Evidence: biological system reconstruction evidence based on inference from background scientific knowledge used in manual assertion (ECO:0005547)
References: PMID 23351085, PMID 31092635, PMID 29778605

Complex: CORVET tethering complex
Complex Portal accession: CPX-6213
Also called: class C core vacuole/endosome tethering complex; CORVET complex; non CATCHR family complex

Multisubunit tethering complex involved in early endosomal fusions by cross-linking two membranes, and facilitating the formation of a SNARE complex during fusion. Interacts with Rab GTPases RAB5 (P61020, P20339 and P51148) and activates and proof-reads SNARE assembly to drive membrane fusion. Possibly attaches early endosomes to the cytoskeleton.

Properties: The complex has an elongated structure. The core is constituted by subunits VPS11, VPS16 and VPS18, and presents the SNARE‐interacting VPS33A subunit on one side and bind the Rab GTPase‐interacting subunits at opposite end (VPS8 and VPS3/TGFBRAP1).

Gene Ontology: endosomal vesicle fusion (GO:0034058); regulation of SNARE complex assembly (GO:0035542); CORVET complex (GO:0033263)